tRNA-uridine aminocarboxypropyltransferase
KEGG ortholog K25070
Symbol: DTWD1
EC: 2.5.1.25

Functional classification:
* KEGG Orthology (KO) > Not Included in Pathway or Brite > Unclassified: metabolism > Enzymes with EC numbers
* Enzymes > 2. Transferases > 2.5  Transferring alkyl or aryl groups, other than methyl groups > 2.5.1  Transferring alkyl or aryl groups, other than methyl groups (only sub-subclass identified to date) > 2.5.1.25  tRNA-uridine aminocarboxypropyltransferase

Genes in model organisms:
* Homo sapiens (human): DTWD1
* Mus musculus (house mouse): Dtwd1
* Drosophila melanogaster (fruit fly): CG2006
* Rattus norvegicus (rat): Dtwd1
* Danio rerio (zebrafish): dtwd1

Cross-references:
* GO: 0016432

References:
* Takakura M et al. Biogenesis and functions of aminocarboxypropyluridine in tRNA. Nat Commun 10:5542 (2019) doi:10.1038/s41467-019-13525-3
